# CMP-N-acetylneuraminate:alpha-N-acetylneuraminyl-2,3-beta-D-galactoside alpha-2,8-N-acetylneuraminyltransferase
KEGG reaction R04564

Equation
CMP-N-acetylneuraminate + alpha-N-Acetylneuraminyl-2,3-beta-D-galactosyl-R <=> CMP + alpha-N-Acetylneuraminyl-2,8-alpha-N-acetylneuraminyl-2,3-beta-D-galactosyl-R

Compounds
* CMP (C00055, C9H14N3O8P)
* CMP-N-acetylneuraminate (C00128, C20H31N4O16P)
* alpha-N-Acetylneuraminyl-2,3-beta-D-galactosyl-R (C04683, C17H28NO14R)
* alpha-N-Acetylneuraminyl-2,8-alpha-N-acetylneuraminyl-2,3-beta-D-galactosyl-R (C04887, C28H45N2O22R)

Substrate-product pairs
* CMP / CMP-N-acetylneuraminate (RC00009)
* alpha-N-Acetylneuraminyl-2,3-beta-D-galactosyl-R / alpha-N-Acetylneuraminyl-2,8-alpha-N-acetylneuraminyl-2,3-beta-D-galactosyl-R (RC00265)

Enzymes
* 2.4.99.9 Transferred to (EC 2.4.3.8)

Cross-references
* RHEA: 19316
